IL33: pathway-derived functional interactions
Reactome functional interaction network. Organism: Homo sapiens.

IL33 acts on [activation] AREG, BDNF, BTC, CD19, CD28, CD80, CD86, EGF, EGFR, EPGN, ERBB2, ERBB3, ERBB4, EREG, ESR1, FGF1, FGF10, FGF16, FGF17, FGF18, FGF19, FGF2, FGF20, FGF22, FGF23, FGF3, FGF4, FGF5, FGF6, FGF7, FGF8, FGF9, FGFR1, FGFR2, FGFR3, FGFR4, FLT3, FLT3LG, FRS2, FYN, GAB1, GAB2, GRB2, HBEGF, HGF, ICOS, IRS1, IRS2, KIT, KITLG, KL, KLB, LCK, MET, NRG1, NRG2, NRG4, NTF3, NTF4, NTRK2, NTRK3, PDGFA, PDGFB, PDGFRA, PDGFRB, PIK3AP1, PIK3CA, PIK3CB, PIK3CD, PIK3CG, PIK3R1, PIK3R2, PIK3R5, PIK3R6, PTPN11, RAC1, RAC2, RHOG, SRC, STRN, TGFA, TRAT1, VAV1.
IL33 is acted on by [expression control] CTCF, EP300.
IL33 is functionally linked, without direction, to [same complex, shared input] IL1RAP, IL1RL1.
IL33 is functionally linked, without direction, to [same complex] IRAK1, IRAK4, MYD88, TRAF6, USP21.